SIN3 (SGD:S000005364)
GO-CAM causal activity model. Organism: Saccharomyces cerevisiae S288C.

Annotated activities:
- SIN3 acts in double-strand break repair via nonhomologous end joining [mutant phenotype: PMID 14711989]
- SIN3 acts in negative regulation of transcription by RNA polymerase II (part of meiotic cell cycle) [mutant phenotype: PMID 17158929]
- SIN3 acts in positive regulation of transcription by RNA polymerase II (part of cellular response to heat; input CTT1) [mutant phenotype: PMID 20398213]
- SIN3 acts in positive regulation of transcription by RNA polymerase II (part of cellular response to heat; input ALD3) [mutant phenotype: PMID 20398213]
- SIN3 acts in regulation of DNA-templated DNA replication initiation [mutant phenotype: PMID 15143171]
- SIN3 acts in negative regulation of transcription by RNA polymerase I [mutant phenotype: PMID 19270272]
- SIN3 acts in negative regulation of silent mating-type cassette heterochromatin formation [mutant phenotype: PMID 10388812]
- SIN3 acts in positive regulation of transcription by RNA polymerase II (part of cellular response to heat) [mutant phenotype: PMID 20398213]
- SIN3 acts in positive regulation of transcription by RNA polymerase II [mutant phenotype: PMID 11095743]
- SIN3 acts in regulation of transcription by RNA polymerase II (part of G2/M transition of mitotic cell cycle) [genetic interaction: PMID 17908798]
- SIN3 acts in nucleophagy [mutant phenotype: PMID 31553911]
- SIN3 acts in negative regulation of transcription by RNA polymerase II [mutant phenotype: PMID 11095743]
- SIN3 acts in rDNA chromatin condensation [mutant phenotype: PMID 31553911]
- SIN3 acts in negative regulation of rDNA heterochromatin formation [mutant phenotype: PMID 10388812]
- SIN3 has transcription coactivator activity [mutant phenotype: PMID 14737171]
- SIN3 has transcription corepressor activity [mutant phenotype: PMID 9150136]
- SIN3 has transcription corepressor activity; input UME6 [physical interaction: PMID 9150136]
Other statements:
- SIN3 (part of Rpd3L complex) [high throughput direct assay: PMID 19040720]
- SIN3 (part of Rpd3L-Expanded complex) [high throughput direct assay: PMID 19040720]
- SIN3 (part of Rpd3S complex) [direct assay: PMID 16286008]
- SIN3 (part of Sin3-type complex) [direct assay: PMID 9234741]